Target: ACVR1B+ACVR2A+CFC1
Organism: Homo sapiens
Identifier: complex of P0CG37_P27037_P36896

Regulation collected from pathway and interaction resources:
GDF1 (Embryonic growth/differentiation factor 1) acts on ACVR1B+ACVR2A+CFC1 [CellChatDB; PMID 17287255]
GDF3 (Growth/differentiation factor 3) acts on ACVR1B+ACVR2A+CFC1 [CellChatDB; PMID 17287255]
NODAL (Nodal homolog) acts on ACVR1B+ACVR2A+CFC1 [CellChatDB, CellPhoneDB; PMID 17287255]

Intercellular roles and location: cell surface, plasma membrane, receptor, transmembrane